Curated chemical-gene interactions, Comparative Toxicogenomics Database
Organism: Rattus norvegicus

Interactions in context:
- the compound inhibits the reaction [Streptozocin results in increased activity of CASP3 protein] (PMID 29606028)
- the compound inhibits the reaction [Streptozocin results in increased cleavage of CASP3 protein] (PMID 29606028)
- the compound inhibits the reaction [Streptozocin results in increased activity of CASP8 protein] (PMID 29606028)
- the compound inhibits the reaction [Streptozocin results in increased activity of CASP9 protein] (PMID 29606028)
- the compound inhibits the reaction [Streptozocin results in increased expression of CD68 protein] (PMID 29291386)
- the compound inhibits the reaction [Streptozocin results in increased expression of IL18 mRNA] (PMID 29291386)
- the compound inhibits the reaction [Streptozocin results in increased localization of RELA protein] (PMID 29606028)
- the compound inhibits the reaction [Streptozocin results in decreased activity of SOD1 protein] (PMID 29606028)
- the compound inhibits the reaction [Streptozocin results in increased phosphorylation of STAT3 protein] (PMID 29291386)
- the compound inhibits the reaction [Streptozocin results in increased expression of TGFB1 protein] (PMID 29291386)
- the compound inhibits the reaction [Streptozocin results in increased expression of TNF mRNA] (PMID 29291386)

Effects on cell and tissue processes:
- the compound inhibits the reaction [Streptozocin results in increased leukocyte migration involved in inflammatory response], in Kidney (PMID 29291386)
- the compound inhibits the reaction [Streptozocin results in increased membrane lipid catabolic process], in Kidney (PMID 29606028)
- the compound inhibits the reaction [Streptozocin results in increased nitric oxide biosynthetic process], in Kidney (PMID 29606028)
- the compound inhibits the reaction [Streptozocin results in increased positive regulation of urine volume] (PMID 29291386)

Compound: nifuroxazide (MeSH C013150)
